Drug group: Rauwolfia alkaloid
KEGG drug group DG01737

Class
  Cardiovascular agent
  DG01738  Centrally-acting antiadrenergic

Members
  D00198  Rescinnamine (JAN/INN)
  D00197  Reserpine (JP18/USP/INN)
  D05705  Rauwolfia serpentina (USP)
  D08194  Deserpidine (INN)
  D07166  Methoserpidine (INN)
  D07167  Bietaserpine (prop.INN)
  D01659  Syrosingopine (JAN/INN)
  D01950  Dimethylaminoethyl reserpilinate dihydrochloride (JAN)

Comment
  ATC code: C02AA
